Text mining of the figure suggests these Homo sapiens genes: CRNDE, HNRNPUL2, MIR384, TCF4, E2F3, PIWIL4, IRX5, E2F1, XIAP, CCL18, STAT3, CTNNB1, GSK3B, MTOR

Caption: CRNDE significantly promotes cell proliferation through mediating multiple signaling pathways and various target genes. Among them, the most important pathways are Wnt/β-catenin, PI3K/AKT, NF-κB/AKT and Ras/MAPK signaling pathway, and the most relevant target microRNAs including miR-181a-5p, miR-136-5p, miR-217, miR-384, miR-203, miR-186, miR-205, miR-145 and miR-451. Moreover, the accumulation of TP53 is correlated with decreased expression of CRNDE, while the accumulation of hnRNPUL2 in the cytoplasm increases the stability of CRNDE
Paper: CRNDE: an oncogenic long non-coding RNA in cancers. Ya Lu, et al. Cancer Cell Int. 2020;20:162. PMC7218640, F1
Pathway figure: CRNDE significantly promotes cell proliferation through mediating multiple signaling pathways and various target genes
